Airway epithelial differentiation pathways
Transcriptional Regulation of Airway Epithelial Cell Differentiation: Insights into the Notch Pathway and Beyond. Guadalupe Cumplido-Laso, et al. Int J Mol Sci. 2023 Oct;24(19):14789. PMC10573127, F1

Airway epithelial differentiation pathways. The airway epithelium is mainly composed of MCCs, SCs, and BCs, as well as more rare cell types including ionocytes, NECs, tuft cells, and deuterosomal cells, according to recent human scRNAseq studies [29,44]. BCs have the capacity to self-renew and produce all epithelial cell types [33]. NOTCH pathway can regulate cell differentiation processes, where up- and downward red arrows indicate stimulation and suppression, respectively. Self-renewal basal cells are independent of NOTCH, while the activation of NOTCH signaling will determine epithelial cell fate toward secretory (club and goblet) or ciliated cells, for which the level of NOTCH2 signaling is decisive [9]. Club cells can undergo trans-differentiation into ciliated cells, through NOTCH 1/2 pathway inhibition. For each cell (sub)type, its function and the most important cellular markers are indicated. TP63, KRT5, KRT6C, KRT14 and KRT15 are basal cell markers, while supra-basal cells are distinguished by the expression of KRT4, KRT13, KRT16 and KRT23. The deuterosomal cells express CDC20B, CCNO, FOXN4, and DEUP1, and mature ciliated cells are distinguished by the expression of FOXJ1, MYB, RFX2/3, and TP73. Club cells are characterized by the expression of SCGB1A1, and SCGB3A2, and mature goblet cells express SPDEF, MUC5B, and MUC5AC. Supra-basal cells can also differentiate into ionocytes (FOXI1+ and CFTR+), NECs (PSMD5 and NGF), or tuft cells (POUF2F2+ and TRPM5+). Tuft cells in turn can differentiate either to ionocytes or to neuroendocrine cells. While NOTCH signaling seems to be involved in ionocytes’ and tuft cells’ differentiation, it is still unclear (?) which signaling pathways are involved in NECs’ lineage. Moreover, “Hillocks” TP63+/KRT13+ basal cells give rise to SCGB1A1+/KRT13+ club cells [9]. Created with BioRender.com (accessed on 10 July 2023).

Possible Homo sapiens genes, matched automatically to the figure's text: TP63, KRT5, KRT6C, KRT14, KRT15, KRT4, KRT13, KRT16, KRT23, SCGB1A1, SCGB3A2, SPDEF, MUC5AC, MUC5B, CDC20B, CCNO, DEUP1, FOXN4, CFTR, MYB, RFX3, RFX2, TP73, NGF
